Automatic matches of the figure's words to Homo sapiens gene names (unchecked): CXCR3, ICAM1, CCR2, CCL5, IL1B, CXCL1, CXCL8, CXCL2, CXCL9, VCAM1, ELL, E11S

Caption: Immune cell development and trafficking to the heart. Lymphoid progenitors traffic to the thymus, where they undergo positive and negative selection on recognition of new antigens or self-antigens, respectively. Positively selected T-cell clones migrate to the secondary lymphoid organs [lymph nodes (LNs) and spleen] and wait for antigen presentation by dendritic cells (DCs) to induce specific T-cell responses and acquisition of migratory phenotypes that will guide them to the heart. Myeloid progenitors traffic to secondary lymphoid organs. Heart inflammation results in endothelial adhesion molecules in the intramyocardial vessels that mediate T-cell and myeloid extravasation. Data from ischemic (solid lines) and nonischemic (dotted lines) models of experimental heart failure (HF) suggest that neutrophils (1) and monocytes (2) will be recruited from the bone marrow and the spleen by the CCR2/chemokine (C-C motif) ligand (CCL) 2–CCL5 pathway and contribute to heart inflammation in response to ischemia and pressure overload T cell (3) traffic from lymph nodes and use CXC chemokine receptor 3 (CXCR3) and the lymphocyte function–associated antigen 1 (LFA-1)/intercellular adhesion molecule 1 (ICAM-1) to infiltrate the heart in nonischemic HF. T-cell expansion occurs in the spleen and LNs in response to ischemia, and LFA-1 and very late antigen 4 (VLA-4) mediate heart infiltration. CXCL, C-X-C motif ligand; IFN, interferon; MHC, major histocompatibility complex; PD-1, programmed cell death-1; PDL-1, PD-1 ligand; TCR, T-cell receptor; TNF-α, tumor necrosis factor-α; VCAM-1, vascular cell adhesion molecule 1.
Paper: Heart Inflammation. Francisco J. Carrillo-Salinas, et al. Am J Pathol. 2019 Aug;189(8):1482-1494. PMC6717912, F1
Pathway figure: Immune cell development and trafficking to the heart
